Organism: Plasmodium falciparum 3D7
Source: Malaria Parasite Metabolic Pathways (MPMP)

Roles in the map and the genes that fill them:
- PF3D7_0317700: CPSF (cleavage and polyadenylation specific factor), subunit A, putative
- PF3D7_0318600: cleavage and polyadenylation specificity factor, putative
- PF3D7_1438500: cleavage and polyadenylation specificity factor subunit 3, putative
- PF3D7_1008600: zinc finger (ccch type) protein, putative
- PF3D7_1321700: splicing factor 1
- PF3D7_0526500: conserved Plasmodium protein, unknown function
- PF3D7_1224300: polyadenylate-binding protein 1, putative
- PF3D7_1107300: polyadenylate-binding protein-interacting protein 1, putative
- PF3D7_0933000: cstf domain-containing protein, putative
- PF3D7_0620500: cleavage stimulation factor subunit 1, putative
- PF3D7_0109200: cleavage and polyadenylation specificity factor subunit 5
- PF3D7_0403700: pre-mRNA-splicing factor CLF1, putative
- PF3D7_1420000: splicing factor 3B subunit 4, putative
- PF3D7_0821600: polyribonucleotide 5'-hydroxyl-kinase clp1, putative
- PF3D7_1232900
- PF3D7_0625600: poly(A) polymerase PAP, putative
- PF3D7_0318200: DNA-directed RNA polymerase II subunit RPB1
- PF3D7_0923900: polyadenylate-binding protein 2, putative

This is the pathway Protein factors in pre-mRNA 3’-end processing

Category: Genetic Information Processing > Transcription- Biogenesis of RNA
